Organism: Homo sapiens

Complexes listed under this subunit:
- [this subunit] x2 [PDB; PDB:4e6r]
- [this subunit], LIMS1 [PDB; PDB:1u5s]

Subunit: NCK2